Curated chemical-gene interactions, Comparative Toxicogenomics Database
Organism: Homo sapiens

The compound results in decreased activity of protein:
- SLC7A11 (PMID 20007406)

Compound: 4-carboxyphenylglycine (MeSH C079693)
